Candidate Homo sapiens genes, from OCR of the figure and alias matching: TUG1, UNG, NEAT1, MAGI2, TF

Caption: Main mechanisms of action of long non-coding RNAs in the cell. Cytoplasm - microRNA sponging: microRNAs are sequestered from their mRNA targets, resulting in mRNA translation; Interaction with signalling mediators: binding to pathway mediators can modulate downstream targets activation. Nucleus - chromatin remodeling: Long non-coding RNAs (lncRNAs) interact with chromatin and modify its conformation; histone modifications: lncRNAs influence the activity of the enzymes responsible for histone modifications; sequence interaction: lncRNAs act on nearby genes transcription; transcription start site (TSS) binding complex: lncRNAs bind ribonucleoproteins, interfering with gene transcription; transcription factor (TF) sequestration in nuclear bodies: TF are moved to nuclear bodies from the promoter region of target genes, influencing gene transcription. Nuclear bodies like paraspeckles consist in a lncRNA scaffold and target proteins; alternative splicing: lncRNAs determine a preferential splicing in favour of an isoform respect to another one. The so-far investigated lncRNAs in celiac disease (CeD) are reported near their known mechanism of action, respecting their main cellular localization. lncRNAs in green were reported to be downregulated in CeD, whereas the ones in red were found upregulated in a specific cell compartment. The image is original and was created with the use of Servier Medical Art modified templates, licensed under a Creative Common Attribution 3.0 Unported License (https://smart.servier.com). TSS: Transcription start site; TF: Transcription factor.
Paper: Celiac disease: From genetics to epigenetics. Elisa Gnodi, et al. World J Gastroenterol. 2022 Jan 28;28(4):449-463. PMC8790554, F2
Pathway figure: Celiac disease: From genetics to epigenetics
